Succinyl-CoA:3-ketoacid coenzyme A transferase 1, mitochondrial (Succinyl-CoA:3-ketoacid-coenzyme A transferase, OXCT1, UniProt F1MTP3)

Organism: not recorded
EC: 2.8.3.5

Reactions catalysed
Acetoacetic acid + Succinyl-CoA => Acetoacetyl-CoA + Succinic acid

Function
Key enzyme for ketone body catabolism. Transfers the CoA moiety from succinate to acetoacetate. Formation of the enzyme-CoA intermediate proceeds via an unstable anhydride species formed between the carboxylate groups of the enzyme and substrate.